Pathway figure: Polysaccharide and MAPK signaling
Paper: A novel polysaccharide derived from algae extract inhibits cancer progression via JNK, not via the p38 MAPK signaling pathway. Peiyu Xie, et al. Int J Oncol. 2018 May;52(5):1380-1390. PMC5873927, F7
Candidate Homo sapiens genes, from OCR of the figure and alias matching: TP53, MMP9, MMP2

Caption: Proposed mechanism of the inhibitory process. The novel polysaccharide derived from algae extract upregulates the phosphorylation of JNK, activates the downstream cascades of p53, caspase-9 and caspase-3, and then leads to the inhibition of cancer cell proliferation, induces cell apoptosis and cell cycle arrest. By contrast, the polysaccharide does not affect the cancer cell migration, which is mediated through the p38 MAPK signaling pathway or the downstream MMP-9/MMP-2. JNK, Jun N-terminal kinase; MAPK, mitogen-activated protein kinase; MMP, matrix metalloproteinase.
